Evolution of transcriptional regulatory circuits in bacteria
Evolution of transcriptional regulatory circuits in bacteria. J. Christian Perez, et al. Cell. ;138(2):233-244. PMC2726713, F2

Transcriptional regulatory circuits governing the expression of the pbgP gene mediate resistance to the antibiotic polymyxin B in enteric bacteria. The circuit in Y. pestis involves direct transcriptional control of the pbgP gene by the PhoP protein, which is activated when its cognate sensor PhoQ experiences low Mg2+, and by the PmrA protein, which is activated when its cognate sensor PmrB experiences Fe3+. The Y. pestis circuit, where the pbgP promoter harbors binding sites for the PhoP (blue box) and PmrA (red box) proteins, may constitute the ancestral state. The direct control of pbgP transcription by the PmrA protein in response to Fe3+ is shared by all depicted species, which differ in the activation of the pbgP gene taking place in low Mg2+. S. enterica utilizes an indirect pathway where the PhoP-dependent PmrD protein activates the PmrA protein post-translationally, enabling it to bind to the pbgP promoter and express pbgP in low Mg2+. There is no PhoP binding site in the S. enterica pbgP gene promoter. A PmrA binding site in the pmrD promoter mediates a negative feedback by the PmrA protein on the PhoP-promoted transcription of the pmrD gene. This feedback is believed to prevent the accumulation of the active (i.e., phosphorylated) form of the PmrA protein. K. pneumoniae’s circuit includes both direct pbgP control by the PhoP protein, like the Y. pestis’ circuit, as well as the indirect PmrD-mediated pathway operating in S. enterica. Yet, the PmrA protein does not exhibit negative feedback on pmrD transcription in K. pneumoniae. A hypothetical circuit lacking the latter negative feedback (shown to the left of the other circuits) is a hypothesized intermediate in the evolution from the circuit present in K. pneumoniae to the circuit operating in S. enterica. The pmrD gene was acquired (or invented) by the ancestral organism giving rise to K. pneumoniae, S. enterica and E. coli. Despite harboring a PhoP-activated pmrD gene, E. coli does not express PmrA-activated genes in low Mg2+ because it encodes a highly divergent PmrD protein. The E. coli PmrD protein may interact with and affect the activity of other regulatory protein(s). The most distant species depicted in this figure, E. coli and Y. pestis, diverged from their last common ancestor >200 million years ago ().
